MNXR201022: reaction in the MetaNetX namespace

Reaction: N-acetyl-D-leucine = N-acetyl-L-leucine
Mass and charge balanced.
Compounds:
- N-acetyl-D-leucine (MNXM1369365; chebi:145946), C8H14NO3, charge -1, SMILES CC(=O)N[C@H](CC(C)C)C(=O)[O-]
- N-acetyl-L-leucine (MNXM4711; chebi:58270), C8H14NO3, charge -1, SMILES CC(=O)N[C@@H](CC(C)C)C(=O)[O-]

The same reaction in each source database:
- Rhea 67984: N-acetyl-L-leucine = N-acetyl-D-leucine
